A biochemical reaction

Equation
Glyoxylate + CoA + NADP+ <=> Oxalyl-CoA + NADPH + H+

Compounds
  NADPH (C00005, C21H30N7O17P3)
  NADP+ (C00006, C21H29N7O17P3)
  CoA (C00010, C21H36N7O16P3S)
  Glyoxylate (C00048, C2H2O3)
  H+ (C00080, H)
  Oxalyl-CoA (C00313, C23H36N7O19P3S)

Substrate-product pairs
  NADPH / NADP+ (RC00001)
  CoA / Oxalyl-CoA (RC00004)
  Glyoxylate / Oxalyl-CoA (RC00306)

Pathways
  Glyoxylate and dicarboxylate metabolism (map00630)
  Metabolic pathways (map01100)

Name of this reaction: glyoxylate:NADP+ oxidoreductase (CoA-oxalylating)
KEGG reaction R00468

Enzymes
  glyoxylate dehydrogenase (acylating) (EC 1.2.1.17)

Cross-references
  RHEA: 21027
